Organism: Homo sapiens
Category: Metabolite Pathway / Metabolic

Summary:
Phloxine B is a drug that is not metabolized by the human body as determined by current research and biotransformer analysis. Phloxine B passes through the liver and is then excreted from the body mainly through the kidney.

Proteins:
Solute carrier organic anion transporter family member 1B1 (SLCO1B1, Q9Y6L6)

Compounds and other labels in the diagram:
Liver

References:
PMID 29126136, PMID 10358072, PMID 10601278, PMID 10644574

Pathway: Phloxine B Drug Metabolism (SMP0130651, PW132319)